Type: protein
Organism: Homo sapiens

Curated causal relations that act on it:
diisononyl phthalate (chemical) up-regulates the activity of [this protein] by chemical activation.
  Evidence (PMID 27551952; Chlorocebus aethiops, COS-1 cell): We discovered that di(2-ethylhexyl) phthalate (DEHP) and di-isononyl phthalate (DiNP), two of the highest volume production agents, were potent activators of human CAR2 (hCAR2), a unique human CAR splice variant and, to a lesser degree, human PXR (hPXR).

mono(2-ethylhexyl) phthalate (chemical) up-regulates the activity of [this protein] by chemical activation.
  Evidence (PMID 27551952; Chlorocebus aethiops, COS-1 cell): MEHP and MiNP exhibit potent activation of hCAR2 and hPXR with higher affinities for these receptors than for the hPPARs. The rank order potency for MEHP and MiNP was hCAR2 > hPXR > hPPARs.

monoisononyl phthalate (chemical) up-regulates the activity of [this protein] by chemical activation.
  Evidence (PMID 27551952; Chlorocebus aethiops, COS-1 cell): MEHP and MiNP exhibit potent activation of hCAR2 and hPXR with higher affinities for these receptors than for the hPPARs. The rank order potency for MEHP and MiNP was hCAR2 > hPXR > hPPARs.

Regulated entity: OXER1
Identifier: Q8TDS5
Protein name: Oxoeicosanoid receptor 1